Organism: Leptospira biflexa serovar Patoc (strain Patoc 1 / ATCC 23582 / Paris)

Member: D-alanine--D-alanine ligase, gene ddl (LEPBI_I1863), UniProt B0SS77, EC 6.3.2.4
  2 D-alanine + ATP = D-alanyl-D-alanine + ADP + phosphate + H(+) [RHEA:11224]
  Cofactors: Mg(2+), Mn(2+)
  Location: Cytoplasm
  Evidence for the pathway: by sequence model
Member: Phospho-N-acetylmuramoyl-pentapeptide-transferase, gene mraY (LEPBI_I1759), UniProt B0SRS0, EC 2.7.8.13
  UDP-N-acetyl-alpha-D-muramoyl-L-alanyl-gamma-D-glutamyl-meso-2,6-diaminopimeloyl-D-alanyl-D-alanine + di-trans,octa-cis-undecaprenyl phosphate = di-trans,octa-cis-undecaprenyl diphospho-N-acetyl-alpha-D-muramoyl-L-alanyl-D-glutamyl-meso-2,6-diaminopimeloyl-D-alanyl-D-alanine + UMP [RHEA:28386]
  Cofactors: Mg(2+)
  Location: Cell inner membrane; Multi-pass membrane protein
  Function: Catalyzes the initial step of the lipid cycle reactions in the biosynthesis of the cell wall peptidoglycan: transfers peptidoglycan precursor phospho-MurNAc-pentapeptide from UDP-MurNAc-pentapeptide onto the lipid carrier undecaprenyl phosphate, yielding undecaprenyl-pyrophosphoryl-MurNAc-pentapeptide, known as lipid I.
  Evidence for the pathway: by sequence model

Pathway: peptidoglycan biosynthesis (cell wall biogenesis) in Leptospira biflexa serovar Patoc (strain Patoc 1 / ATCC 23582 / Paris).
